Organism: Homo sapiens
Source: CollecTRI2
Regulator class: candidate transcription cofactor
Content: signed links from curated resources and from text mining of abstracts (ExTRI2); counts in brackets are statements of an increase or a decrease

Activated targets (93):
- ABCG2 (ATP binding cassette subfamily G member 2 (JR blood group)): ExTRI2; PMID 24972892
- ACTA2 (actin alpha 2, smooth muscle): ExTRI2 (2 up, 0 down); PMID 29102563
- ADAM17 (ADAM metallopeptidase domain 17): ExTRI2; PMID 18426733
- AKT1 (AKT serine/threonine kinase 1): ExTRI2 (13 up, 1 down); PMID 23982319, 30566395, 34976190, 22659027, 15385548, 14654373, 17409416, 28384043 and 4 more
- ARHGEF2 (Rho/Rac guanine nucleotide exchange factor 2): ExTRI2; PMID 21483438
- BAX (BCL2 associated X, apoptosis regulator): ExTRI2; PMID 34212389, 35166983
- BDNF (brain derived neurotrophic factor): ExTRI2 (4 up, 0 down); PMID 30329159, 25052836, 34707248
- BRCA1 (BRCA1 DNA repair associated): ExTRI2 (3 up, 0 down); PMID 16914727
- BTK (Bruton tyrosine kinase): ExTRI2; PMID 29398709
- CCN2 (cellular communication network factor 2): ExTRI2 (2 up, 0 down); PMID 25492965, 24829397
- CCND1 (cyclin D1): ExTRI2; PMID 24670412
- CDH2 (cadherin 2): ExTRI2; PMID 32319604, 25058600
- CDK5 (cyclin dependent kinase 5): ExTRI2; PMID 17074065
- CDKN1A (cyclin dependent kinase inhibitor 1A): ExTRI2 (4 up, 1 down); PMID 37009825, 22244893, 15985438, 20858735, 24670412
- CHRNA2 (cholinergic receptor nicotinic alpha 2 subunit): ExTRI2 (2 up, 0 down); PMID 36331297, 16944454
- CLDN5 (claudin 5): ExTRI2; PMID 30087588
- CSN2 (casein beta): ExTRI2 (6 up, 0 down); PMID 16832345, 15534001, 18653779, 17486069, 21317380, 15746097
- CXCL12 (C-X-C motif chemokine ligand 12): ExTRI2; PMID 16912174
- EDN1 (endothelin 1): ExTRI2; PMID 24200956
- EIF3A (eukaryotic translation initiation factor 3 subunit A): ExTRI2; PMID 9815853
- EPS8 (EGFR pathway substrate 8, signaling adaptor): ExTRI2 (2 up, 0 down); PMID 21281626
- ERBB2 (erb-b2 receptor tyrosine kinase 2): ExTRI2 (8 up, 1 down); PMID 36442170, 8640840, 10376522, 11313882, 12115729, 11774204, 11706393, 12514220 and 2 more
- ERBB3 (erb-b2 receptor tyrosine kinase 3): ExTRI2; PMID 36442170, 11313882, 9365520
- EREG (epiregulin): ExTRI2; PMID 16912174
- ESR1 (estrogen receptor 1): ExTRI2 (2 up, 0 down); PMID 27035115
- FLG (filaggrin): ExTRI2; PMID 38134557
- FN1 (fibronectin 1): ExTRI2; PMID 37449045
- FOS (Fos proto-oncogene, AP-1 transcription factor subunit): ExTRI2 (3 up, 0 down); PMID 20066477, 34212389
- GAP43 (growth associated protein 43): ExTRI2; PMID 10693928
- GDNF (glial cell derived neurotrophic factor): ExTRI2; PMID 21807944
- GNRH1 (gonadotropin releasing hormone 1): ExTRI2 (2 up, 0 down); PMID 11956173, 10453054, 14627647
- GPHN (gephyrin): ExTRI2; PMID 34226493
- HBEGF (heparin binding EGF like growth factor): ExTRI2; PMID 16407398
- HIF1A (hypoxia inducible factor 1 subunit alpha): ExTRI2; PMID 22308027
- HMGCR (3-hydroxy-3-methylglutaryl-CoA reductase): ExTRI2; PMID 26535009, 24829397
- HMGCS1 (3-hydroxy-3-methylglutaryl-CoA synthase 1): ExTRI2; PMID 26535009, 24829397
- IGF1 (insulin like growth factor 1): ExTRI2; PMID 37009825
- IRAK1 (interleukin 1 receptor associated kinase 1): ExTRI2; PMID 30224945
- ITGB1 (integrin subunit beta 1): ExTRI2; PMID 11168942
- JUN (Jun proto-oncogene, AP-1 transcription factor subunit): ExTRI2 (5 up, 0 down); PMID 24893630, 30360226, 16819515
- KALRN (kalirin RhoGEF kinase): ExTRI2; PMID 21483438
- LDLR (low density lipoprotein receptor): ExTRI2; PMID 26535009, 24829397, 37734179
- MAPK1 (mitogen-activated protein kinase 1): ExTRI2 (4 up, 1 down); PMID 30566395, 34712959, 21898395, 26338704
- MAPK3 (mitogen-activated protein kinase 3): ExTRI2; PMID 9513724
- MAPK8 (mitogen-activated protein kinase 8): ExTRI2 (2 up, 0 down); PMID 34212389
- MAPT (microtubule associated protein tau): ExTRI2; PMID 34212389
- MBP (myelin basic protein): ExTRI2; PMID 14733940
- MKI67 (marker of proliferation Ki-67): ExTRI2; PMID 32181480
- MTOR (mechanistic target of rapamycin kinase): ExTRI2 (2 up, 0 down); PMID 36331297, 29674181
- MYC (MYC proto-oncogene, bHLH transcription factor): ExTRI2 (2 up, 0 down); PMID 37009825, 24955285
- NKX2-5 (NK2 homeobox 5): ExTRI2; PMID 26418945
- NOS3 (nitric oxide synthase 3): ExTRI2; PMID 24200956
- NRG1 (neuregulin 1): ExTRI2 (5 up, 0 down); PMID 25996292, 34020711, 22212401, 31720762, 28573357
- NTF3 (neurotrophin 3): ExTRI2; PMID 16630588
- NTRK2 (neurotrophic receptor tyrosine kinase 2): ExTRI2 (2 up, 0 down); PMID 30329159
- OCLN (occludin): ExTRI2; PMID 30087588
- OXT (oxytocin/neurophysin I prepropeptide): ExTRI2 (4 up, 0 down); PMID 37669858, 37060105
- PDGFRA (platelet derived growth factor receptor alpha): ExTRI2; PMID 20943952, 35117693
- PGR (progesterone receptor): ExTRI2 (3 up, 0 down); PMID 20550710, 16912174
- PIK3CB (phosphatidylinositol-4,5-bisphosphate 3-kinase catalytic subunit beta): ExTRI2 (3 up, 0 down); PMID 28756200, 30087588
- PIK3CD (phosphatidylinositol-4,5-bisphosphate 3-kinase catalytic subunit delta): ExTRI2; PMID 22689948
- PIK3R1 (phosphoinositide-3-kinase regulatory subunit 1): ExTRI2 (2 up, 0 down); PMID 22659027, 17332141
- PTGS2 (prostaglandin-endoperoxide synthase 2): ExTRI2 (5 up, 0 down); PMID 20585313, 25916654
- PTK2 (protein tyrosine kinase 2): ExTRI2; PMID 23681745
- PVALB (parvalbumin): ExTRI2 (6 up, 1 down); PMID 26337038, 30120408, 34212389, 34189720, 34707248, 34273906, 28267150, 33558487 and 5 more
- SFTPB (surfactant protein B): ExTRI2 (6 up, 1 down); PMID 23845988, 21777626, 21317380
- SLC1A1 (solute carrier family 1 member 1): ExTRI2 (3 up, 0 down); PMID 26092725, 34742879
- SLC2A1 (solute carrier family 2 member 1): ExTRI2; PMID 28421673
- SLC34A2 (solute carrier family 34 member 2): ExTRI2; PMID 12954715
- SREBF2 (sterol regulatory element binding transcription factor 2): ExTRI2 (2 up, 0 down); PMID 26535009
- STAR (steroidogenic acute regulatory protein): ExTRI2; PMID 36284301
- STAT1 (signal transducer and activator of transcription 1): ExTRI2; PMID 18721752
- STAT3 (signal transducer and activator of transcription 3): ExTRI2; PMID 31291965
- STAT5A (signal transducer and activator of transcription 5A): ExTRI2 (12 up, 0 down); PMID 15863494, 18653779, 12954715, 16832345, 10508857, 28886748, 15534001, 31291965 and 1 more
- STAT5B (signal transducer and activator of transcription 5B): ExTRI2 (2 up, 0 down); PMID 37009825
- SV2A (synaptic vesicle glycoprotein 2A): ExTRI2; PMID 36573631
- SYP (synaptophysin): ExTRI2; PMID 34212389
- TAAR1 (trace amine associated receptor 1): ExTRI2; PMID 28409272
- TFF1 (trefoil factor 1): ExTRI2; PMID 16912174
- TIGAR (TP53 induced glycolysis regulatory phosphatase): ExTRI2; PMID 28421673
- TP53 (tumor protein p53): ExTRI2 (3 up, 2 down); PMID 28334319, 22244893, 27777309, 15985438
- TP53INP1 (tumor protein p53 inducible nuclear protein 1): ExTRI2; PMID 28334319
- TRAF6 (TNF receptor associated factor 6): ExTRI2; PMID 30224945
- TTF1 (transcription termination factor 1): ExTRI2 (4 up, 1 down); PMID 23845988, 26198867
- ULK1 (unc-51 like autophagy activating kinase 1): ExTRI2; PMID 28421673
- VAV3 (vav guanine nucleotide exchange factor 3): ExTRI2; PMID 32561640
- VEGFA (vascular endothelial growth factor A): ExTRI2; PMID 12429844
- VIM (vimentin): ExTRI2; PMID 32319604
- WDFY1 (WD repeat and FYVE domain containing 1): ExTRI2; PMID 36241655
- WNK1 (WNK lysine deficient protein kinase 1): ExTRI2; PMID 31291965
- WNT5A (Wnt family member 5A): ExTRI2 (2 up, 0 down); PMID 29398709
- WWP1 (WW domain containing E3 ubiquitin protein ligase 1): ExTRI2; PMID 19047365
- YAP1 (Yes1 associated transcriptional regulator): ExTRI2 (5 up, 0 down); PMID 28756200, 29535422, 24924170, 30087588, 25492965, 25492964

Repressed targets (14):
- CDH1 (cadherin 1): ExTRI2; PMID 32319604
- CDKN1B (cyclin dependent kinase inhibitor 1B): ExTRI2; PMID 24670412
- DLG4 (discs large MAGUK scaffold protein 4): ExTRI2; PMID 34212389
- DVL2 (dishevelled segment polarity protein 2): ExTRI2; PMID 27648936
- EGFR (epidermal growth factor receptor): ExTRI2; PMID 36442170
- GABRA1 (gamma-aminobutyric acid type A receptor subunit alpha1): ExTRI2; PMID 28667174
- GABRG1 (gamma-aminobutyric acid type A receptor subunit gamma1): ExTRI2; PMID 24218551
- KRAS (KRas proto-oncogene, GTPase): ExTRI2 (0 up, 2 down); PMID 30452622
- LEP (leptin): ExTRI2; PMID 29944391
- MIR145 (microRNA 145): ExTRI2 (0 up, 3 down); PMID 31119810
- MMP9 (matrix metallopeptidase 9): ExTRI2 (1 up, 1 down); PMID 32181480, 31965551
- SFTPC (surfactant protein C): ExTRI2; PMID 32055958
- SMAD7 (SMAD family member 7): ExTRI2 (0 up, 3 down); PMID 29102563
- TNNI1 (troponin I1, slow skeletal type): ExTRI2; PMID 30700554

Targets with no sign in the literature, given a positive sign by the database's default rules (38):
- NRG4 (neuregulin 4): ExTRI2; PMID 25216938
- BCL2L1 (BCL2 like 1): ExTRI2; PMID 15685397
- RAB2A (RAB2A, member RAS oncogene family): ExTRI2; PMID 14973552
- PTPRZ1 (protein tyrosine phosphatase receptor type Z1): ExTRI2; PMID 17579610
- MAP2K7 (mitogen-activated protein kinase kinase 7): ExTRI2; PMID 17332141
- GATA4 (GATA binding protein 4): ExTRI2; PMID 14973552
- EPS15L1 (epidermal growth factor receptor pathway substrate 15 like 1): ExTRI2; PMID 14973552
- GRIN3B (glutamate ionotropic receptor NMDA type subunit 3B): ExTRI2; PMID 21991932
- MMP3 (matrix metallopeptidase 3): ExTRI2; PMID 24829397
- AMH (anti-Mullerian hormone): ExTRI2; PMID 32716031
- CXCL8 (C-X-C motif chemokine ligand 8): ExTRI2; PMID 24829397
- VIP (vasoactive intestinal peptide): ExTRI2; PMID 28817803
- MXD1 (MAX dimerization protein 1): ExTRI2; PMID 24829397
- EZR (ezrin): ExTRI2; PMID 21451047
- DAB2 (DAB adaptor protein 2): ExTRI2; PMID 37734179
- ADRB2 (adrenoceptor beta 2): ExTRI2; PMID 37734179
- SLC12A5 (solute carrier family 12 member 5): ExTRI2; PMID 31965551
- CRYM (crystallin mu): ExTRI2; PMID 36241655
- DHCR7 (7-dehydrocholesterol reductase): ExTRI2; PMID 24829397
- ADAP1 (ArfGAP with dual PH domains 1): ExTRI2; PMID 24829397
- GRB7 (growth factor receptor bound protein 7): ExTRI2; PMID 9516479
- TRPV1 (transient receptor potential cation channel subfamily V member 1): ExTRI2; PMID 37323956
- RAF1 (Raf-1 proto-oncogene, serine/threonine kinase): ExTRI2; PMID 17332141
- GFAP (glial fibrillary acidic protein): ExTRI2; PMID 36241655
- VAV1 (vav guanine nucleotide exchange factor 1): ExTRI2; PMID 32561640
- SERPINE2 (serpin family E member 2): ExTRI2; PMID 24829397
- CCL20 (C-C motif chemokine ligand 20): ExTRI2; PMID 24829397
- GRIN2C (glutamate ionotropic receptor NMDA type subunit 2C): ExTRI2; PMID 9414162
- ADRB1 (adrenoceptor beta 1): ExTRI2; PMID 37734179
- STMN1 (stathmin 1): ExTRI2; PMID 24829397
- CLDN3 (claudin 3): ExTRI2; PMID 25058600
- SPARC (secreted protein acidic and cysteine rich): ExTRI2; PMID 24829397
- DBI (diazepam binding inhibitor, acyl-CoA binding protein): ExTRI2; PMID 36241655
- CXCL1 (C-X-C motif chemokine ligand 1): ExTRI2; PMID 24829397
- APOE (apolipoprotein E): ExTRI2; PMID 24829397
- TFF2 (trefoil factor 2): ExTRI2; PMID 20303366
- PPP3CA (protein phosphatase 3 catalytic subunit alpha): ExTRI2; PMID 24829397
- CD274 (CD274 molecule): ExTRI2; PMID 34620079

Regulator: ERBB4 (erb-b2 receptor tyrosine kinase 4)
